Reaction: 2400 UDP + 2400 CMP + lipo2-24_BS = 2400 UDP-N-acetyl-alpha-D-glucosamine + d12dg_BS + 2400 CDP-glycerol
Not balanced or not checked.
Compounds:
- UDP (MNXM1102128; chebi:58223), C9H11N2O12P2, charge -3, SMILES O=C1C=CN([C@@H]2O[C@H](COP(=O)([O-])OP(=O)([O-])[O-])[C@@H](O)[C@H]2O)C(=O)N1
- CMP (MNXM1103302; chebi:60377), C9H12N3O8P, charge -2, SMILES NC1=NC(=O)N([C@@H]2O[C@H](COP(=O)([O-])[O-])[C@@H](O)[C@H]2O)C=C1
- lipo2-24_BS (MNXM19087; seedM:cpd11446)
- UDP-N-acetyl-alpha-D-glucosamine (MNXM1104529; chebi:57705), C17H25N3O17P2, charge -2, SMILES CC(=O)N[C@H]1[C@@H](OP(=O)([O-])OP(=O)([O-])OC[C@H]2O[C@@H](N3C=CC(=O)NC3=O)[C@H](O)[C@@H]2O)O[C@H](CO)[C@@H](O)[C@@H]1O
- d12dg_BS (MNXM5117; seedM:cpd11428)
- CDP-glycerol (MNXM740148; chebi:58311), C12H19N3O13P2, charge -2, SMILES NC1=NC(=O)N([C@@H]2O[C@H](COP(=O)([O-])OP(=O)([O-])OC[C@H](O)CO)[C@@H](O)[C@H]2O)C=C1

The same reaction in each source database:
- ModelSEED: 2400 UDP-N-acetylglucosamine + 2400 CDPglycerol + d12dg_BS = 2400 UDP + 2400 CMP + 2400 H+ + lipo2-24_BS

Names: LIPO2S24_BS; lipoteichoic acid synthesis (n=24), linked, N-acetylglucosamine substituted

Source identifiers: ModelSEED rxn05259
MetaNetX MNXR134824
